Reaction: ATP + H2O + L-Glutamine + dUTP <-> ADP + Phosphate + L-Glutamate + dCTP (SABIO-RK)

Lactococcus lactis subsp. cremoris: CTP synthase (EC 6.3.4.2), pyrG (O87761). Source: Cloning and verification of the Lactococcus lactis pyrG gene and characterization of the gene product, CTP synthase (PMID 11500486).
  H2O + ATP + dUTP + L-Glutamine => dCTP + ADP + Phosphate + L-Glutamate; activated by GTP; cofactor Mg2+; rate law Hill Cooperativity; recombinant; pH 8, 30 °C; concentration(dUTP) 4e-06 to 0.004 M, Vmax 1.95e-05 ± 1e-06 mol s^-1 g^-1, concentration(L-Glutamine) 0.01 M, concentration(unknown compound) 0.003 to 0.025 mg/ml, concentration(ATP) 0.001 M, S_half(dUTP) 0.00062 ± 6e-05 M, Hill coefficient(dUTP) 2 ± 0.3, concentration(GTP) 0.0001 M, concentration(Mg2+) 0.027 M
  H2O + dUTP + L-Glutamine + ATP => ADP + L-Glutamate + Phosphate + dCTP; activated by GTP; cofactor Mg2+